Pathway figure: PI3K/AKT/mTOR signaling is regulated by intrinsic feedback
Paper: Differential Receptor Tyrosine Kinase PET Imaging for Therapeutic Guidance. Eric Wehrenberg-Klee, et al. J Nucl Med. 2016 Sep;57(9):1413-1419. PMC5093919, F1

Caption: PI3K/AKT/mTOR signaling is regulated by intrinsic feedback. With AKT inhibition, intrinsic feedback inhibition mechanisms built into AKT signaling pathway are released, resulting in increased RTK surface expression and activation, primarily of HER3. With PI3K inhibition, same AKT feedback inhibition mechanisms are released; however, because of cross-talk between PI3K and MAPK pathway, release of feedback inhibition mechanisms along MAPK pathway also contribute to increased RTK expression and activation. These feedback patterns are influenced by multiple cellular factors and are thought to differ meaningfully across patient tumors, such that degree of change in expression cannot be known a priori.
